N-all-trans-retinylidenephosphatidylethanolamine (cpd39370) in ModelSEED biochemistry

formula C27H38NO8PR2, charge 0; SMILES *C(=O)OC[C@H](COP(=O)([O-])OCC/[NH+]=C/C=C(C)/C=C/C=C(C)/C=C/C1=C(C)CCCC1(C)C)OC(*)=O

ChEBI 167884

Formed in:
- H2O [inside] + ATP [inside] + N-all-trans-retinylidenephosphatidylethanolamine [outside] => ADP [inside] + Phosphate [inside] + H+ [inside] + N-all-trans-retinylidenephosphatidylethanolamine [inside] (rxn56259)